A glycan

Properties:
* Mass: 2532.3
* Composition: (GlcNAc)2 (Man)13

The glycan described above: (GlcNAc)2 (Man)13
KEGG glycan G02668

Cross-references:
* CCSD
* GlyTouCan: G98408DS
* JCGGDB: JCGG-STR009653
